(3R)-[(10S)-11-epoxyfarnesyl]-2,3,5-trimethyl-6-oxido-4-oxocyclohexa-1,5-diene-1-carboxylate (cpd39353) in ModelSEED biochemistry

formula C25H34O5, charge -2; SMILES CC1=C([O-])C(C(=O)[O-])=C(C)[C@@](C)(C/C=C(\C)CC/C=C(\C)CC[C@@H]2OC2(C)C)C1=O; InChIKey UAGATZVLKBZLFU-RKWYXZQCSA-L

ChEBI 167682

Formed in:
- O2 + 2-Oxoglutarate + (3R)-3-farnesyl-6-hydroxy-2,3,5-trimethyl-4-oxocyclohexa-1,5-diene-1-carboxylate => CO2 + Succinate + (3R)-[(10S)-11-epoxyfarnesyl]-2,3,5-trimethyl-6-oxido-4-oxocyclohexa-1,5-diene-1-carboxylate (rxn56224)
Consumed in:
- H+ + (3R)-[(10S)-11-epoxyfarnesyl]-2,3,5-trimethyl-6-oxido-4-oxocyclohexa-1,5-diene-1-carboxylate => asnovolin H (rxn56225)